MONOMER0-4194 (cpd29391) in ModelSEED biochemistry

Formed in:
- PHOSPHO-RCSC <=> MONOMER0-4194 (rxn28767)
Consumed in:
- EG12385-MONOMER + MONOMER0-4194 <=> MONOMER0-4189 + RCSC-MONOMER (rxn28766)